Organism: Brucella melitensis biotype 1 (strain ATCC 23456 / CCUG 17765 / NCTC 10094 / 16M)

Sub-pathway: protoheme from protoporphyrin-IX
Step 1 of 1: Ferrochelatase, gene hemH (BMEII0018), UniProt P0A3D6, EC 4.98.1.1
  heme b + 2 H(+) = protoporphyrin IX + Fe(2+) [RHEA:22584]
  Location: Cytoplasm
  Function: Catalyzes the ferrous insertion into protoporphyrin IX.
  Evidence for the pathway: by sequence model

Pathway: protoheme biosynthesis (porphyrin-containing compound metabolism) in Brucella melitensis biotype 1 (strain ATCC 23456 / CCUG 17765 / NCTC 10094 / 16M).
